iMM904: Thiamine Metabolism
Organism: Saccharomyces cerevisiae S288C
14 reactions and 6 genes.

1. 4 amino 5 hydroxymethyl 2 methylpyrimidine synthetase
   5-amino-1-(5-phospho-D-ribosyl)imidazole + 2 H+ → 4-Amino-5-hydroxymethyl-2-methylpyrimidine + Glycolaldehyde + Phosphate  (cytosol)

2. Hydroxymethylpyrimidine kinase (ATP), EC 2.7.1.49
   4-Amino-5-hydroxymethyl-2-methylpyrimidine + ATP → 4-Amino-2-methyl-5-phosphomethylpyrimidine + ADP + H+  (cytosol)
   Genes: THI20 or THI21 or THI22

3. Phosphomethylpyrimidine kinase, EC 2.7.4.7
   4-Amino-2-methyl-5-phosphomethylpyrimidine + ATP → 2-Methyl-4-amino-5-hydroxymethylpyrimidine diphosphate + ADP  (cytosol)
   Genes: THI20 or THI21

4. Thiamine-phosphate diphosphorylase, EC 2.5.1.3
   2-Methyl-4-amino-5-hydroxymethylpyrimidine diphosphate + 4-Methyl-5-(2-phosphoethyl)-thiazole + H+ → Diphosphate + Thiamin monophosphate  (cytosol)
   Genes: THI6

5. Thiamin phosphatase, EC 3.1.3.2
   H2O + Thiamin monophosphate → Phosphate + Thiamin  (cytosol)

6. Thiamine diphosphokinase, EC 2.7.6.2
   ATP + Thiamin → AMP + H+ + Thiamine diphosphate  (cytosol)
   Genes: THI80

7. Thiamine diphosphate kinase, EC 2.7.6.2, 2.7.4.15
   ATP + Thiamine diphosphate → ADP + Thiamin triphosphate  (cytosol)
   Genes: THI80

8. Thiamine-phosphate kinase, EC 2.7.4.16
   ATP + Thiamin monophosphate ⇌ ADP + Thiamine diphosphate  (cytosol)

9. Thiaminase, EC 3.5.99.2
   H2O + Thiamin → 4-Amino-5-hydroxymethyl-2-methylpyrimidine + 4-Methyl-5-(2-hydroxyethyl)-thiazole + H+  (cytosol)

10. Hydroxyethylthiazole kinase, EC 2.7.1.50
   4-Methyl-5-(2-hydroxyethyl)-thiazole + ATP → 4-Methyl-5-(2-phosphoethyl)-thiazole + ADP + H+  (cytosol)
   Genes: THI6

11. Thiamin diphosphatase  extracellular, EC 3.1.3.2
   2 H2O + Thiamine diphosphate → H+ + 2 Phosphate + Thiamin  (extracellular space)
   Genes: PHO3

12. Thiamin phosphatase  extracellular, EC 3.1.3.2
   H2O + Thiamin monophosphate → Phosphate + Thiamin  (extracellular space)
   Genes: PHO3

13. Thiazole phosphate synthesis  xylulose 5 phosphate   yeast specific
   O Acetyl L homoserine + L-Cysteine + Glycine + H+ + D-Xylulose 5-phosphate → 4-Aminobutanoate + 4-Methyl-5-(2-phosphoethyl)-thiazole + Acetate + CO2 + 3 H2O + Ammonium + Pyruvate  (cytosol)

14. Thiazole phosphate synthesis  ribose 5 phosphate   yeast specifc
   O Acetyl L homoserine + L-Cysteine + Glycine + H+ + Alpha-D-Ribose 5-phosphate → 4-Aminobutanoate + 4-Methyl-5-(2-phosphoethyl)-thiazole + Acetate + CO2 + 3 H2O + Ammonium + Pyruvate  (cytosol)